# PARP1-SMAD2 complex

Organism: Homo sapiens
Source: CORUM
Cell line: HaCaT cells
Purification: coimmunoprecipitation; proximity ligation assay
Reference: PMID 25133494

TGFbeta induces formation of endogenous complexes between Smads and PARP-1/2 in HaCaT cells. Smads interact with and activate auto-ADP-ribosylation of both PARP-1 and PARP-2. PARP-2, similar to PARP-1, negatively regulates specific TGFbeta target genes (fibronectin, Smad7) and Smad transcriptional responses.

Subunits (2):
- PARP1 (poly(ADP-ribose) polymerase 1): Poly [ADP-ribose] polymerase 1
- SMAD2 (SMAD family member 2): Mothers against decapentaplegic homolog 2

Functions: nucleus; regulation of DNA-templated transcription; regulation of gene expression; regulation of cell population proliferation; protein poly-ADP-ribosylation; response to transforming growth factor beta
